Ortholog: solute carrier family 25 (mitochondrial ornithine transporter) member 2/15
KEGG ortholog K15101
Symbol: SLC25A2_15, ORNT

## Diseases
  Hyperornithinemia-hyperammonemia-homocitrullinuria syndrome (H01268)
  Primary hyperammonemia (Urea cycle disorders) (H01398)

## Functional classification
  KEGG Orthology (KO) > Brite Hierarchies > Protein families: signaling and cellular processes > Transporters
  Transporters > Solute carrier family (SLC) > SLC25: Mitochondrial carrier

## Genes in model organisms
  Homo sapiens (human): SLC25A15, SLC25A2
  Mus musculus (house mouse): Slc25a15, Slc25a2
  Drosophila melanogaster (fruit fly): CG1628
  Caenorhabditis elegans (nematode): T10F2.2
  Rattus norvegicus (rat): Slc25a2, Slc25a15
  Danio rerio (zebrafish): slc25a15b, slc25a15a

## Cross-references
  GO: 0000064
  TC: 2.A.29.19

## References
  Tonazzi A and Indiveri C. Effects of heavy metal cations on the mitochondrial ornithine/citrulline transporter reconstituted in liposomes. Biometals 24:1205-15 (2011) doi:10.1007/s10534-011-9479-5
  Fiermonte G et al. The mitochondrial ornithine transporter. Bacterial expression, reconstitution, functional characterization, and tissue distribution of two human isoforms. J Biol Chem 278:32778-83 (2003) doi:10.1074/jbc.M302317200
